MNXR147450: ATP:sedoheptulose 7-phosphate

Reaction: sedoheptulose (MNXM1106099) + ATP (MNXM3) = H(+) (MNXM1) + ADP (MNXM40333) + D-sedoheptulose 7-phosphate (MNXM733314)
Mass and charge balanced.
EC numbers: 2.7.1.14 (sedoheptulokinase)

The same reaction in each source database:
- MetaCyc SEDOHEPTULOKINASE-RXN: ATP + D-sedoheptulose => ADP + D-sedoheptulose 7-phosphate + H+
- Rhea 23844: sedoheptulose + ATP = D-sedoheptulose 7-phosphate + ADP + H(+)
- SABIO-RK 1922: ATP + Sedoheptulose = ADP + Sedoheptulose 7-phosphate
- ModelSEED rxn01344 (ATP:sedoheptulose 7-phosphate; ATP:sedoheptulose 7-phosphotransferase; R01844; heptulokinase; sedoheptulokinase; sedoheptulokinase (phosphorylating)): ATP + Volemulose = ADP + H+ + Sedoheptulose7-phosphate
- VMH HMR_9799: ATP + Sedoheptulose => h + ADP + Sedoheptulose 7-phosphate
